PRDM5 (Homo sapiens): relations recorded in Comparative Toxicogenomics Database
This database curates links between chemicals and genes. Its gene-to-gene pairs are inferred by rule, often only because both genes are linked to the same chemical, so the cited papers may not show a direct effect.

PRDM5 has its expression controlled by NOG [PMID 27188386].
PRDM5 is affected by aflatoxin B1 [PMID 27153756]; aristolochic acid A [PMID 33212167]; benzo[a]pyrene [PMID 27901495]; bisphenol F [PMID 31601247]; butanal [PMID 26079696]; cinnamaldehyde [PMID 19524605]; copper(II) sulfate [PMID 19549813]; dorsomorphin [PMID 27188386]; entinostat [PMID 27188386]; fulvestrant [PMID 31601247]; gallic acid [PMID 34408198]; mercury dibromide [PMID 26272509, 27188386]; methylmercury chloride [PMID 28001369]; p-chloromercuribenzoic acid [PMID 26272509, 27188386]; valproic acid [PMID 21427059, 23179753, 25979313, 27188386, 28001369].